(Gal)5 (GalNAc)2 (Glc)1 (GlcNAc)9 (LFuc)2 (Cer)1
KEGG glycan G03944

Properties:
- Mass: 3500.3 (Cer)
- Composition: (Gal)5 (GalNAc)2 (Glc)1 (GlcNAc)9 (LFuc)2 (Cer)1

Cross-references:
- CCSD
- GlyTouCan: G81675CF
- JCGGDB: JCGG-STR029790
